Malonyl-CoA biosynthesis in Psychrobacter cryohalolentis (strain ATCC BAA-1226 / DSM 17306 / VKM B-2378 / K5)

Class: Lipid metabolism

Sub-pathway: malonyl-CoA from acetyl-CoA
Step 1 of 1: Acetyl-coenzyme A carboxylase carboxyl transferase subunit beta, gene accD (Pcryo_0469), UniProt Q1QDK1, EC 2.1.3.15
  N(6)-carboxybiotinyl-L-lysyl-[protein] + acetyl-CoA = N(6)-biotinyl-L-lysyl-[protein] + malonyl-CoA [RHEA:54728]
  Cofactors: Zn(2+)
  Location: Cytoplasm
  Evidence for the pathway: by sequence model
